4-aminobutanoate + L-arginine = 4-guanidinobutanoate + L-ornithine
Rhea reaction RHEA:75939

Left side:
- 4-aminobutanoate [γ-aminobutyric acid zwitterion]: CHEBI:59888; formula C4H9NO2, charge 0; SMILES [NH3+]CCCC(=O)[O-]
- L-arginine [L-argininium(1+)]: CHEBI:32682; formula C6H15N4O2, charge 1; SMILES NC(=[NH2+])NCCC[C@H]([NH3+])C(=O)[O-]
Right side:
- 4-guanidinobutanoate [4-guanidinobutanoic acid zwitterion]: CHEBI:57486; formula C5H11N3O2, charge 0; SMILES NC(=[NH2+])NCCCC(=O)[O-]
- L-ornithine [L-ornithinium(1+)]: CHEBI:46911; formula C5H13N2O2, charge 1; SMILES [NH3+]CCC[C@H]([NH3+])C(=O)[O-]
Reaction SMILES (left to right): [NH3+]CCCC(=O)[O-].NC(=[NH2+])NCCC[C@H]([NH3+])C(=O)[O-]>>NC(=[NH2+])NCCCC(=O)[O-].[NH3+]CCC[C@H]([NH3+])C(=O)[O-]
Status: approved, chemically balanced.

Enzymes curated in Swiss-Prot (7 proteins, 7 organisms):
- Homo sapiens (Human): GATM, Glycine amidinotransferase, mitochondrial (P50440; physiological direction left-to-right; experimental; PMID:36543883)
- Bos taurus (Bovine): GATM, Glycine amidinotransferase, mitochondrial (Q2HJ74; physiological direction left-to-right; by similarity)
- Macaca fascicularis (Crab-eating macaque) (Cynomolgus monkey): GATM, Glycine amidinotransferase, mitochondrial (Q4R806; physiological direction left-to-right; by similarity)
- Mus musculus (Mouse): Gatm, Glycine amidinotransferase, mitochondrial (Q9D964; physiological direction left-to-right; by similarity)
- Pongo abelii (Sumatran orangutan) (Pongo pygmaeus abelii): GATM, Glycine amidinotransferase, mitochondrial (Q5RFB9; physiological direction left-to-right; by similarity)
- Rattus norvegicus (Rat): Gatm, Glycine amidinotransferase, mitochondrial (P50442; physiological direction left-to-right; curator inference; PMID:8035648)
- Sus scrofa (Pig): GATM, Glycine amidinotransferase, mitochondrial (P50441; physiological direction left-to-right; by similarity)

Literature: PMID:36543883
